lanatoside C (cpd45660) in ModelSEED biochemistry

formula C49H76O20, charge 0, mass 985.127; SMILES CC(=O)O[C@H]1C[C@H](O[C@H]2[C@@H](O)C[C@H](O[C@H]3[C@@H](O)C[C@H](O[C@H]4CC[C@@]5(C)[C@H](CC[C@@H]6[C@@H]5C[C@@H](O)[C@]5(C)[C@@H](C7=CC(=O)OC7)CC[C@]65O)C4)O[C@@H]3C)O[C@@H]2C)O[C@H](C)[C@H]1O[C@@H]1O[C@H](CO)[C@@H](O)[C@H](O)[C@H]1O; InChIKey JAYAGJDXJIDEKI-PTGWOZRBSA-N

MetaCyc CPD-22614

Formed in:
- O2 + Reduced flavin + lanatoside A <=> H2O + H+ + Flavin + lanatoside C (rxn57420)
- Acetyl-CoA + deacetyl-lanatoside C <=> CoA + lanatoside C (rxn60340)